A drug group

[Class]
  Gastrointestinal agent
  DG01763  Propulsive
  Metabolizing enzyme substrate
  DG01633  CYP3A/CYP3A4 substrate

The drug group described above: Cisapride
KEGG drug group DG00056

[Members]
  D00274  Cisapride (USP/INN)
  D02092  Cisapride (JAN)

[Comment]
  ATC code: A03FA02
